MNXR201496: reaction in the MetaNetX namespace

Reaction: a fatty acyl-[ACP] (MNXM1090837) + L-lysyl-[protein] (MNXM1091310) = holo-[ACP] (MNXM1091285) + N(6)-(fatty acyl)-L-lysyl-[protein] (MNXM1563346)
Not balanced or not checked.

The same reaction in each source database:
- Rhea 70667: a fatty acyl-[ACP] + L-lysyl-[protein] = N(6)-(fatty acyl)-L-lysyl-[protein] + holo-[ACP] + H(+)
